RETREG2 (Homo sapiens): relations recorded in Comparative Toxicogenomics Database
This database curates links between chemicals and genes. Its gene-to-gene pairs are inferred by rule, often only because both genes are linked to the same chemical, so the cited papers may not show a direct effect.

RETREG2 has its expression controlled by TP53 [PMID 19946333].
RETREG2 is affected by 2-palmitoylglycerol [PMID 37199045]; FR900359 [PMID 37730182]; Resveratrol [PMID 23557933]; Selenium [PMID 19244175]; bisphenol A [PMID 25047013, 29275510, 33376534, 34947998]; cadmium atom [PMID 35301059]; caffeine [PMID 35688186]; cisplatin [PMID 27392435]; coumarin [PMID 35688186]; lead(0) [PMID 28903495]; menadione [PMID 20044591]; nickel sulfate [PMID 22714537]; paracetamol [PMID 29067470]; perfluorooctanoic acid [PMID 26879310]; phenylmercury acetate [PMID 26272509]; sunitinib [PMID 31533062]; valproic acid [PMID 23179753].